Isocitrate dehydrogenase 3, CYTOPLASM,PEROXISOME (Isocitrate dehydrogenase [NADP], IDP3, UniProt P53982)

Organism: Saccharomyces cerevisiae S288C
EC: 1.1.1.42

Function
May function in the production of NADPH for fatty acid and sterol synthesis.

Reactions catalysed
Isocitric acid + NADP => Carbon dioxide + Hydrogen Ion + NADPH + Oxoglutaric acid